Kynurenine metabolic pathway
Patient-reported outcomes and neurotoxicity markers in patients treated with bispecific LV20.19 CAR T cell therapy. Jennifer M. Knight, et al. Commun Med (Lond). 2022;2:49. PMC9098435, F1

3-HK 3-Hydroxykynurenine, 3-HAA 3-Hydroxyanthranilic acid, QA Quinolinic acid, NMDA-R N-methyl-D-aspartate receptor, nAChR Nicotinic acetylcholine receptor.
